Organism: Mus musculus
Source: miRTarBase
Content: experimentally tested microRNA to target interactions; genes are those of the organism named

Weak evidence from HITS-CLIP聽, PMID 24038734 (1):
- Lmtk2 (lemur tyrosine kinase 2)

microRNA: hsa-miR-568
